Operon: insK
Species: Escherichia coli K-12 MG1655
Database: RegulonDB 14.5
Location: 3721198-3722049, forward strand
Promoter sequences: the transcription start is the capital letter

Genes in order:
1. insK (b3558): IS150 conserved protein InsB

Transcription units:
- insK, from promoter insKp (sigma24), start -133 from insK, sequence aagctggtttacgcgcgctcaagattggcaccaaaagaaacattgcaatatcagttgatcCagaaaaagcggcatcagcat; repressed by LexA. Strong evidence, PMID 10760155.
